Phosphorylated CACT, DL and DIF homodimers dissociate from the TL receptor 'signalling complex'

Organism: Drosophila melanogaster
Source: Reactome R-DME-214869

Part of: Degradation of NF-kappa-B inhibitor, CACT

Spatzle (SPZ) dimer binding leads to Toll (TL) receptor homodimerisation and activation.
PMID: 15229471, 15199954

Steps (the source gives no order):

Reaction 1: Phosphorylated CACT and DL dimer dissociate from the TL:WEK:MYD88:TUB:PLL 'signalling complex'
Once phosphorylated, Cactus (CACT), in complex with the Dorsal (DL) homodimer, dissociates from the Toll (TL) receptor 'signalling complex'.
Equation: SPZ dimer:TL dimer:SPZ dimer:PLL:MYD88:TUB:WEK dimer:MYD88:TUB:Phospho PLL:Phospho DL dimer:Phospho CACT [plasma membrane] => Phospho DL dimer:Phospho CACT [cytosol] + SPZ dimer:TL dimer:SPZ dimer:PLL:MYD88:TUB:WEK dimer:MYD88:TUB:Phospho PLL [plasma membrane]
Where:
  SPZ dimer:TL dimer:SPZ dimer:PLL:MYD88:TUB:WEK dimer:MYD88:TUB:Phospho PLL:Phospho DL dimer:Phospho CACT = complex of PLL, Phospho DL dimer:Phospho CACT, 2 SPZ dimer:TL, WEK dimer, Phospho PLL, 2 MYD88:TUB
  Phospho DL dimer:Phospho CACT = complex of Phospho CACT, Phospho DL dimer
  Phospho CACT: with O-phospho-L-serine
  Phospho DL dimer = complex of 2 Phospho DL
  Phospho DL: with O-phospho-L-serine at 317
  SPZ dimer:TL = complex of SPZ dimer, TL
  SPZ dimer = complex of 2 SPZ
  WEK dimer = complex of 2 WEK
  Phospho PLL: with phosphorylated residue
  MYD88:TUB = complex of MYD88, TUB
  SPZ dimer:TL dimer:SPZ dimer:PLL:MYD88:TUB:WEK dimer:MYD88:TUB:Phospho PLL = complex of PLL, 2 SPZ dimer:TL, WEK dimer, Phospho PLL, 2 MYD88:TUB
PMID: 8948598, 10660298, 10072384
Follows, from another pathway: CACT and DL dimer are phosphorylated in TL:WEK:MYD88:TUB:PLL 'signalling complex' (in DL and DIF homodimers complexed with CACT are all phosphorylated in the TL receptor 'signalling complex')
Leads on, in another pathway, to: Phosphorylated CACT is degraded in the cytosol (in Degradation of NF-kappa-B inhibitor, CACT)

Reaction 2: Phosphorylated CACT and DL/DIF dimer dissociate from the TL:MYD88:TUB:PLL 'signalling complex'
Once phosphorylated, Cactus (CACT), in complex with the Dorsal/Dorsal-related immunity factor (DL/DIF) homodimer, dissociates from the Toll (TL) receptor 'signalling complex'.
Equation: SPZ dimer:TL dimer:SPZ dimer:MYD88:TUB:Phospho PLL:Phospho DL/DIF dimer:Phospho CACT [plasma membrane] => Phospho DL/DIF dimer:Phospho CACT [cytosol] + SPZ dimer:TL dimer:SPZ dimer:MYD88:TUB:Phospho PLL [plasma membrane]
Where:
  SPZ dimer:TL dimer:SPZ dimer:MYD88:TUB:Phospho PLL:Phospho DL/DIF dimer:Phospho CACT = complex of Phospho DL/DIF dimer:Phospho CACT, 2 SPZ dimer:TL, Phospho PLL, MYD88:TUB
  Phospho DL/DIF dimer:Phospho CACT = complex of Phospho CACT, Phospho DL/DIF dimer
  Phospho DL/DIF dimer = any of Phospho DL dimer, Phospho DIF dimer
  Phospho DIF dimer = complex of 2 Phospho DIF
  Phospho DIF: with O-phospho-L-serine at 348
  SPZ dimer:TL dimer:SPZ dimer:MYD88:TUB:Phospho PLL = complex of 2 SPZ dimer:TL, Phospho PLL, MYD88:TUB
PMID: 8948598, 10660298, 10072384
Follows, from another pathway: CACT and DL/DIF dimer are phosphorylated in TL:MYD88:TUB:PLL 'signalling complex' (in DL and DIF homodimers complexed with CACT are all phosphorylated in the TL receptor 'signalling complex')
Leads on, in another pathway, to: Phosphorylated CACT is degraded in the cytosol (in Degradation of NF-kappa-B inhibitor, CACT)

Genes (9): Dif, Myd88, Tl, cact, dl, pll, spz, tub, wek